Organism: Shewanella sp. (strain ANA-3)

Sub-pathway: L-serine from 3-phospho-D-glycerate
Step 2 of 3: Phosphoserine aminotransferase, gene serC (Shewana3_1973), UniProt A0KWN5, EC 2.6.1.52
  O-phospho-L-serine + 2-oxoglutarate = 3-phosphooxypyruvate + L-glutamate [RHEA:14329]
  4-(phosphooxy)-L-threonine + 2-oxoglutarate = (R)-3-hydroxy-2-oxo-4-phosphooxybutanoate + L-glutamate [RHEA:16573]
  Cofactors: pyridoxal 5'-phosphate
  Location: Cytoplasm
  Evidence for the pathway: by sequence model

Pathway: L-serine biosynthesis (amino-acid biosynthesis) in Shewanella sp. (strain ANA-3).
